Phospholipid metabolism in Pseudomonas fluorescens (strain SBW25)

Class: Lipid metabolism

Member: Phosphate acyltransferase, gene plsX (PFLU_4707), UniProt C3K0N6, EC 2.3.1.274
  a fatty acyl-[ACP] + phosphate = an acyl phosphate + holo-[ACP] [RHEA:42292]
  Location: Cytoplasm
  Function: Catalyzes the reversible formation of acyl-phosphate (acyl-PO(4)) from acyl-[acyl-carrier-protein] (acyl-ACP). This enzyme utilizes acyl-ACP as fatty acyl donor, but not acyl-CoA.
  Evidence for the pathway: by sequence model
Member: Glycerol-3-phosphate acyltransferase, gene plsY (PFLU_5588), UniProt C3K337, EC 2.3.1.275
  an acyl phosphate + sn-glycerol 3-phosphate = a 1-acyl-sn-glycero-3-phosphate + phosphate [RHEA:34075]
  Location: Cell inner membrane; Multi-pass membrane protein
  Function: Catalyzes the transfer of an acyl group from acyl-phosphate (acyl-PO(4)) to glycerol-3-phosphate (G3P) to form lysophosphatidic acid (LPA). This enzyme utilizes acyl-phosphate as fatty acyl donor, but not acyl-CoA or acyl-ACP.
  Evidence for the pathway: by sequence model
